Ethnopharmacology of Fruit Plants: A Literature Review on the Toxicological, Phytochemical, Cultural Aspects, and a Mechanistic Approach to the Pharmacological Effects of Four Widely Used Species
Ethnopharmacology of Fruit Plants: A Literature Review on the Toxicological, Phytochemical, Cultural Aspects, and a Mechanistic Approach to the Pharmacological Effects of Four Widely Used Species. Aline T. de Carvalho, et al. Molecules. 2020 Sep;25(17):3879. PMC7504726, F6

Apoptosis mediated by genipin through interference with myeloid cell leukemia-1 (Mcl-1) synthesis in gastric cancer cell lines: (a) Cytokine receptors without intrinsic protein kinase domain amplify extracellular signals through signal transduction via Janus Kinase (JAK) family (JAK1 to JAK3 and tyrosine kinase 2). After receptor activation, JAK2 phosphorylates the tyrosine residue of transcription factor Signal Transducer and Activator of Transcription 3 (STAT3), which enables its binding to the promoter of target genes related to survival and apoptosis. Subsequently, Mcl-1 is synthesized; (b) Genipin absorption by tumor cells induces mitochondrial dysfunction due to decreased Mcl-1 expression through the JAK2/STAT3 pathway. Δψm, mitochondrial membrane potential; JAK2, Janus Kinase 2; Mcl-1, myeloid cell leukemia-1; STA3, Signal transducer and activator of transcription 3 [].

Possible Homo sapiens genes, matched automatically to the figure's text: STAT3, STAT1, STAT5A, STAT6, STAT2, STAT4, STAT5B, MCIDAS
